yqjF, putative quinol oxidase subunit (Escherichia coli K-12)

Lipid-related gene in the LIPID MAPS Proteome Database (LMP007772). Gene ID 947608. UniProt P42619.

Synonyms: ECK3092; JW5850
Summary: YphA and YqjF are paralogs. [More information is available at EcoGene: EG12745]. YqjF is an inner membrane protein with four predicted transmembrane domains. [More information is available at EcoCyc: G7615].
Similarity: Belongs to the DoxX family. {ECO:0000305}.
Subcellular Location: Cell inner membrane; Multi-pass membrane protein.
GO component: integral component of membrane (IEA); plasma membrane (IEA)